Caption: Proposed mechanism involved in short-term response (+48h) to the early defoliation in mandarin fruit based on q-PCR analyses of gene expression, enzymatic activities, and metabolite content. Sucrose and hexose content was near to control values despite the carbohydrate limitation. Partial defoliation leads to (1) vacuolar sucrose degradation, mediated by acid INV (acid invertase) enzyme associated with (2) enhanced glycolytic flux shown through increased PFK (phosphofructokinase) activity. (3) Malate synthesis mediated by PEPC (phosphoenolpyruvate carboxylase) is increased during carbohydrate limitation to maintain citrate synthesis via the TCA cycle. (4a) The high expression level of the transporter CsCit1 and (4b) enhanced NADP-IDH (NADP-isocitrate dehydrogenase) activity show the mobilization of citrate from the vacuole to the cytosol, where citrate is used to form glutamate. (5) The GABA shunt pathway seems to be increased during in response to early defoliation to feed the TCA cycle and sustain the respiration rate. Orange circles indicate the transporters, blue and red arrows indicate an increase and decrease in metabolite or enzyme 48h after the defoliation, respectively. Abbreviations: Acid INV, acid invertase, NADP-IDH, NADP-isocitrate dehydrogenase, P5CS, Δ1-pyrroline-5-carboxylate synthase; PFK, phosphofructokinase, SSADH, succinate semialdehyde dehydrogenase; TCA cycle, tricarboxylic acid. (For interpretation of the references to color in this figure legend, the reader is referred to the Web version of this article.)
Paper: GABA shunt pathway is stimulated in response to early defoliation-induced carbohydrate limitation in Mandarin fruits. Radia Lourkisti, et al. Heliyon. 2023 Apr;9(4):e15573. PMC10148037, F6
Pathway figure: GABA shunt pathway is stimulated in response to early defoliation-induced carbohydrate limitation in Mandarin fruits
